glycosylphosphatidylinositol phospholipase D
Rhea reaction RHEA:86263

Enzyme classification: EC 3.1.4.50, glycosylphosphatidylinositol phospholipase D
Equation: [protein]-C-terminal carboxyl phosphoethanolamide-(1-radyl-2-octadecanoyl)-GPI(deacylinositol-H7) + H2O = [protein]-C-terminal carboxyl phosphoethanolamide-glycosylinositol (deacylinositol-H7) + 1-radyl-2-octadecanoyl-sn-glycero-3-phosphate + H(+)
Left side:
- [protein]-C-terminal carboxyl phosphoethanolamide-(1-radyl-2-octadecanoyl)-GPI(deacylinositol-H7): GENERIC:20747; reactive part a 6-[amino acid carboxyl end amidated-6-phosphoethanolamine-alpha-D-mannosyl-(1->2)-alpha-D-mannosyl-(1->6)-2-phosphoethanolamine-4-R-alpha-D-mannosyl-(1->4)-alpha-D-glucosaminyl]-1-(1-radyl,2-octadecanoyl-sn-glycero-3-phospho)-1D-myo-inositol residue (CHEBI:235441)
- H2O [water]: CHEBI:15377; formula H2O, charge 0; SMILES O
Right side:
- [protein]-C-terminal carboxyl phosphoethanolamide-glycosylinositol (deacylinositol-H7): GENERIC:20748; reactive part a 6-[amino acid carboxyl end amidated-6-phosphoethanolamine-alpha-D-mannosyl-(1->2)-alpha-D-mannosyl-(1->6)-2-phosphoethanolamine-alpha-D-mannosyl-(1->4)-alpha-D-glucosaminyl]-1D-myo-inositol residue (CHEBI:235464)
- 1-radyl-2-octadecanoyl-sn-glycero-3-phosphate [1-radyl,2-stearoyl-sn-glycero-3-phosphate(2−)]: CHEBI:235465; formula C21H40O7PR, charge -2; SMILES [1*]OC[C@H](COP(=O)([O-])[O-])OC(=O)CCCCCCCCCCCCCCCCC
- H(+) [hydron]: CHEBI:15378; formula H, charge 1; SMILES [H+]
Reaction SMILES (left to right): *N[C@@H]([3*])C(=O)NCCOP(=O)([O-])OC[C@H]1O[C@H](O[C@@H]2[C@@H](OC[C@H]3O[C@H](O[C@H]4[C@H](O)[C@@H]([NH3+])[C@@H](O[C@@H]5[C@@H](O)[C@H](O)[C@@H](O)[C@@H](O)[C@H]5OP(=O)([O-])OC[C@H](CO[1*])OC(=O)CCCCCCCCCCCCCCCCC)O[C@@H]4CO)[C@@H](OP(=O)([O-])OCC[NH3+])[C@@H](O)[C@@H]3O[2*])O[C@H](CO)[C@@H](O)[C@@H]2O)[C@@H](O)[C@@H](O)[C@@H]1O.[H]O[H]>>*N[C@@H]([3*])C(=O)NCCOP(=O)([O-])OC[C@H]1O[C@H](O[C@@H]2[C@@H](OC[C@H]3O[C@H](O[C@H]4[C@H](O)[C@@H]([NH3+])[C@@H](O[C@H]5[C@H](O)[C@H](O)[C@H](O)[C@@H](O)[C@@H]5O)O[C@@H]4CO)[C@@H](OP(=O)([O-])OCC[NH3+])[C@@H](O)[C@@H]3O[2*])O[C@H](CO)[C@@H](O)[C@@H]2O)[C@@H](O)[C@@H](O)[C@@H]1O.[1*]OC[C@H](COP(=O)([O-])[O-])OC(=O)CCCCCCCCCCCCCCCCC.[H+]
Status: approved, chemically balanced.
Gene Ontology function: GO:0004621 GPI anchor phospholipase D activity

Enzymes curated in Swiss-Prot (4 proteins, 4 organisms):
- Bos taurus (Bovine): GPLD1, Phosphatidylinositol-glycan-specific phospholipase D (P80109; physiological direction left-to-right; experimental; PMID:2017684, PMID:2170394)
- Homo sapiens (Human): GPLD1, Phosphatidylinositol-glycan-specific phospholipase D (P80108; physiological direction left-to-right; experimental; PMID:17720976, PMID:2760042)
- Mus musculus (Mouse): Gpld1, Phosphatidylinositol-glycan-specific phospholipase D (O70362; physiological direction left-to-right; experimental; PMID:17720976)
- Rattus norvegicus (Rat): Gpld1, Phosphatidylinositol-glycan-specific phospholipase D (Q8R2H5; physiological direction left-to-right; by similarity)

Literature: PMID:2760042
